Pathway figure: The effect of LPS on the TXNIP/NLRP3/IL-1B pathway
Paper: N-acetyl cysteine inhibits the lipopolysaccharide-induced inflammatory response in bone marrow mesenchymal stem cells by suppressing the TXNIP/NLRP3/IL-1β signaling pathway. Xuemei Wang, et al. Mol Med Rep. 2020 Oct;22(4):3299-3306. PMC7453581, F5
Automatic matches of the figure's words to Homo sapiens gene names (unchecked): TXNIP, NLRP3, IRF6, IL18, TXN, IL1B, PYCARD

Caption: Mechanism of the effect of LPS on the TXNIP/NLRP3/IL-1β pathway. Following stimulation with LPS, TXNIP dissociates from TRX and then directly combines with a specific region of NLRP3. In addition, the incorporation of TXNIP and NLRP3 accelerates inflammasome aggregation and oligomerization, inducing the activation of caspase-1, which directly facilitates the maturation of IL-1β. LPS, lipopolysaccharide; TXNIP, thioredoxin-interacting protein; NLRP3, nucleotide-binding oligomerization domain-like receptor protein 3; IL, interleukin; TRX, thioredoxin.
